CGA: pathway-derived functional interactions
Reactome functional interaction network. Organism: Homo sapiens.

CGA acts on [activation] HSD17B3, HSD3B1, HSD3B2, TPO.
CGA is acted on by [catalysis, same complex, shared input] GNAS, GNB1, GNG2.
CGA is acted on by [catalysis, shared input] ADORA2B.
CGA is acted on by [catalysis] CHST8.
CGA is acted on by [expression control] ATF1, ATF2, ATF4, CREB1, ESR1, ETS2, NFIC, TFAP2A, USF1, USF2.
CGA is functionally linked, without direction, to [activation, inhibition] INHBA, INHBB, INHBC, INHBE.
CGA is functionally linked, without direction, to [same complex, shared input] CGB3, FSHB, FSHR, LHB, LHCGR, TSHB, TSHR.
CGA is functionally linked, without direction, to [same reaction] POMC.
CGA is inhibited by (-) [inhibition] INHA.